RWJ-56110
Homo sapiens, Comparative Toxicogenomics Database, MeSH C435606

Interactions in context:
- [RWJ-56110 co-treated with 2,4,3',5'-tetramethoxystilbene] inhibits the reaction [F2 protein results in increased secretion of Adenosine Triphosphate] (PMID 35288162)

Effects on cell and tissue processes:
- [2,4,3',5'-tetramethoxystilbene co-treated with RWJ-56110] inhibits the reaction [F2 protein results in increased platelet aggregation], in Blood Platelets (PMID 35288162)
